ATP-dependent RNA helicase DDX3X (gene DDX3X, UniProt O00571, HMDBP11672, locus Xp11.3-p11.23); also called DEAD box protein 3, X-chromosomal, DEAD box, X isoform, Helicase-like protein 2, HLP2

Organism: Homo sapiens
EC: 3.6.4.13
Specific function: Multifunctional ATP-dependent RNA helicase. The ATPase activity can be stimulated by various ribo- and deoxynucleic acids indicative for a relaxed substrate specificity. In vitro can unwind partially double stranded DNA with a preference for 5'-single stranded DNA overhangs. Is involved in several steps of gene expression, such as transcription, mRNA maturation, mRNA export and translation. However, the exact mechanisms are not known and some functions may be specific for a subset of mRNAs. Involved in transcriptional regulation. Can enhance transcription from the CDKN1A/WAF1 promoter in a SP1-dependent manner. Found associated with the E-cadherin promoter and can down-regulate transcription from the promoter. Involved in regulation of translation initiation. Proposed to be involved in positive regulation of translation such as of cyclin E1/CCNE1 mRNA and specifically of mRNAs containing complex secondary structures in their 5'UTRs; these functions seem to require RNA helicase activity. Specifically promotes translation of a subset of viral and cellular mRNAs carrying a 5'proximal stem-loop structure in their 5'UTRs and cooperates with the eIF4F complex. Proposed to act prior to 43S ribosomal scanning and to locally destabilize these RNA structures to allow recognition of the mRNA cap or loading onto the 40S subunit. After association with 40S ribosomal subunits seems to be involved in the functional assembly of 80S ribosomes; the function seems to cover translation of mRNAs with structured and non-structured 5'UTRs and is independent of RNA helicase activity. Also proposed to inhibit cap-dependent translation by competetive interaction with EIF4E which can block the EIF4E:EIF4G complex formation. Proposed to be involved in stress response and stress granule assembly; the function is independent of RNA helicase activity and seems to involve association with EIF4E. May be involved in nuclear export of specific mRNAs but not in bulk mRNA export via interactions with XPO1 and NXF1. Also associates with polyadenylated mRNAs independently of NXF1. Associates with spliced mRNAs in an exon junction complex (EJC)-dependent manner and seems not to be directly involved in splicing. May be involved in nuclear mRNA export by association with DDX5 and regulating its nuclear location. Involved in innate immune signaling promoting the production of type I interferon (IFN-alpha and IFN-beta); proposed to act as viral RNA sensor, signaling intermediate and transcriptional coactivator. Involved in TBK1 and IKBKE-dependent IRF3 activation leading to IFN-beta induction. Also found associated with IFN-beta promoters; the function is independent of IRF3. Can bind to viral RNAs and via association with MAVS/IPS1 and DDX58/RIG-I is thought to induce signaling in early stages of infection. Involved in regulation of apoptosis. May be required for activation of the intrinsic but inhibit activation of the extrinsic apoptotic pathway. Acts as an antiapoptotic protein through association with GSK3A/B and BIRC2 in an apoptosis antagonizing signaling complex; activation of death receptors promotes caspase-dependent cleavage of BIRC2 and DDX3X and relieves the inhibition. May be involved in mitotic chromosome segregation. Appears to be a prime target for viral manipulations. Hepatitis B virus (HBV) polymerase and possibly vaccinia virus (VACV) protein K7 inhibit IFN-beta induction probably by dissociating DDX3X from TBK1 or IKBKE. Is involved in hepatitis C virus (HCV) replication; the function may involve the association with HCV core protein. HCV core protein inhibits the IPS1-dependent function in viral RNA sensing and may switch the function from a INF-beta inducing to a HCV replication mode. Involved in HIV-1 replication. Acts as a cofactor for XPO1-mediated nuclear export of incompletely spliced HIV-1 Rev RNAs.

Associated metabolites
Adenosine triphosphate; Water; ADP; Phosphate

Pathways
Hepatitis B (map05161); RIG-I-like receptor signaling pathway (map04622); Viral carcinogenesis (map05203)

Gene Ontology
Biological process: negative regulation of intrinsic apoptotic signaling pathway; negative regulation of cell growth; positive regulation of chemokine (C-C motif) ligand 5 production; negative regulation of apoptotic process; negative regulation of translation; negative regulation of protein complex assembly; positive regulation of transcription from RNA polymerase II promoter; response to virus; cellular response to arsenic-containing substance; negative regulation of cysteine-type endopeptidase activity involved in apoptotic process; mature ribosome assembly; intrinsic apoptotic signaling pathway; intracellular protein kinase cascade; extrinsic apoptotic signaling pathway via death domain receptors; chromosome segregation; cellular response to osmotic stress; virus-host interaction; stress granule assembly; RNA secondary structure unwinding; innate immune response; positive regulation of translational initiation; transcription, DNA-dependent; positive regulation of interferon-beta production; positive regulation of G1/S transition of mitotic cell cycle; positive regulation of cell growth; positive regulation of apoptotic process; positive regulation of cysteine-type endopeptidase activity involved in apoptotic process
Cellular component: nucleus; nuclear speck; cytoplasmic stress granule; mitochondrial outer membrane
Molecular function: ATP-dependent DNA helicase activity; ATP binding; mRNA 5'-UTR binding; DNA binding; RNA stem-loop binding; ATP-dependent RNA helicase activity; poly(A) RNA binding; eukaryotic initiation factor 4E binding; ribosomal small subunit binding; transcription factor binding